Paraquat
Bos taurus, Comparative Toxicogenomics Database, MeSH D010269

Paraquat analog results in increased degradation of protein:
- ALB (PMID 12167315)

Paraquat binds to protein:
- ALB (PMID 12167315)

Paraquat results in increased alkylation of protein:
- ALB (PMID 12167315)

Interactions in context:
- Copper promotes the reaction [Paraquat analog results in increased degradation of ALB protein] (PMID 12167315)
- Mannitol inhibits the reaction [Paraquat analog results in increased degradation of ALB protein] (PMID 12167315)
- MSRA protein results in decreased susceptibility to Paraquat (PMID 11867705)
- [Paraquat co-treated with SOD1 protein] results in increased expression of NOS3 mRNA (PMID 10679488)
- [Paraquat co-treated with tetrakis(4-benzoic acid)porphyrin] results in increased expression of NOS3 mRNA (PMID 10679488)
